mTOR Signaling Pathway and Gut Microbiota in Various Disorders: Mechanisms and Potential Drugs in Pharmacotherapy
mTOR Signaling Pathway and Gut Microbiota in Various Disorders: Mechanisms and Potential Drugs in Pharmacotherapy. Yuan Gao, et al. Int J Mol Sci. 2023 Jul;24(14):11811. PMC10380532, F3

Schematic representation of crosstalk between gut microbes and the mTOR signaling pathway in different diseases. Gut microbes directly or indirectly stimulate mTOR through changes in their own abundance or metabolites (mainly SCFAs), integrating intra- and extracellular signals, which in turn influence disease development. A detailed description of these interactions is provided in the main text. Arrows represent activation, and horizontal lines indicate inhibition. The differently colored lines represent different regulatory mechanisms. Abbreviations: AMPK: AMP-activated protein kinase; ERK1/2: Extracellular-signal-regulated kinases 1/2; ROS: Reactive oxygen species; SCFAs: Short-chain fatty acids; IL33: Interleukin-33; IL-22: Interleukin-22; CTSK: Cathepsin K; LPS: lipopolysaccharide; TAMs: Tumor-associated macrophages.

Text mining of the figure suggests these Homo sapiens genes: IL33, STAT3, MTOR
